TCF25 (transcription factor 25 (basic helix-loop-helix))
Signalling relations curated in SPIKE. Organism: Homo sapiens.

Interacts with: SAT1 (Y2H) [PMID 16189514, 17145710]; MAGEA11 (Y2H) [PMID 16189514, 17145710]